A Four-Compartment Metabolomics Analysis of the Liver, Muscle, Serum, and Urine Response to Polytrauma with Hemorrhagic Shock following Carbohydrate Prefeed
A Four-Compartment Metabolomics Analysis of the Liver, Muscle, Serum, and Urine Response to Polytrauma with Hemorrhagic Shock following Carbohydrate Prefeed. Nancy Witowski, et al. PLoS One. 2015;10(4):e0124467. PMC4396978, F6

Metabolomics evidence from four compartments suggests alternate routes for observed differences in purine abundances. ATP is degraded in a series of reactions to uric acid or allantoin. Under non-stress conditions, this degradation process proceeds at a low level. When physiologic conditions change, intermediates in the pathway can be diverted to meet these demands. For example, during fasting, IMP can be salvaged for the production of ATP thus reducing the level of HX. In our study, HX levels are higher at baseline in liver of CPF animals. We propose that this observation is a result of increased salvage in FS animals. During ischemia 5'-nucleotidase acts on AMP to generate adenosine, a potential vasodilator. In our study, adenosine levels are ~3X higher in the liver of CPF animals when compared to FS animals suggesting a greater need for vasodilation. Metabolites in red were identified as VIP metabolites by PLS-DA analysis. Letters in superscript indicate the compartment the metabolite was observed in: liver (L), muscle (M), serum (S), or urine (U).
